TRNA-queuosine biosynthesis in Streptococcus pneumoniae serotype 19F (strain G54)

Class: tRNA modification

Member: S-adenosylmethionine:tRNA ribosyltransferase-isomerase, gene queA (SPG_1357), UniProt B5E5S4, EC 2.4.99.17
  7-aminomethyl-7-carbaguanosine(34) in tRNA + S-adenosyl-L-methionine = epoxyqueuosine(34) in tRNA + adenine + L-methionine + 2 H(+) [RHEA:32155]
  Location: Cytoplasm
  Evidence for the pathway: by sequence model
Member: Queuine tRNA-ribosyltransferase, gene tgt (SPG_1973), UniProt B5E2X9, EC 2.4.2.29
  7-aminomethyl-7-carbaguanine + guanosine(34) in tRNA = 7-aminomethyl-7-carbaguanosine(34) in tRNA + guanine [RHEA:24104]
  Cofactors: Zn(2+)
  Evidence for the pathway: by sequence model
